TRIM69 (tripartite motif containing 69)
Signalling relations curated in SPIKE. Organism: Homo sapiens.

Interacts with: PML (IP) [PMID 16189514]; MAGEA4 (IP) [PMID 16189514]